# Blood group antigen type 3 biosynthesis
KEGG network element N01670, Homo sapiens
Type: Reference

## Definition
Gal-TypeIIA -- FUT1/2 -> TypeIIIH -- ABO*A -> TypeIIIA

## Steps
1) Gal-TypeIIA (Gal-TypeIIA glycolipid) is converted or moved to TypeIIIH (Type IIIH glycolipid) by FUT1/2 (FUT1, FUT2).
2) TypeIIIH is converted or moved to TypeIIIA (Type IIIA glycolipid) by ABO*A (ABO*).

## Variants
28v1 (ABO*A)  ABO A allele

## Metabolites
Gal-TypeIIA glycolipid (G00057)
Type IIIH glycolipid (G00058)
Type IIIA glycolipid (G00059)

## Genes
FUT1; fucosyltransferase 1 (H blood group) (GeneID 2523)
FUT2; fucosyltransferase 2 (GeneID 2524)
ABO; ABO, alpha 1-3-N-acetylgalactosaminyltransferase and alpha 1-3-galactosyltransferase (GeneID 28)

## Network maps
Blood group carbohydrate antigen biosynthesis (nt06035)

## Pathways
Glycosphingolipid biosynthesis - lacto and neolacto series (hsa00601)
